Pathway: N-acetylmuramate degradation
Organism: Bacillus cereus (strain G9842)

Class: Amino-sugar metabolism

Member: N-acetylmuramic acid 6-phosphate etherase, gene murQ (BCG9842_B4459), UniProt B7II82, EC 4.2.1.126
  N-acetyl-D-muramate 6-phosphate + H2O = N-acetyl-D-glucosamine 6-phosphate + (R)-lactate [RHEA:26410]
  Function: Specifically catalyzes the cleavage of the D-lactyl ether substituent of MurNAc 6-phosphate, producing GlcNAc 6-phosphate and D-lactate.
  Evidence for the pathway: by sequence model
